Transcription factor: SMARCA4 (SWI/SNF related BAF chromatin remodeling complex subunit ATPase 4)
Species: Homo sapiens
Database: CollecTRI
Content: signed transcription factor to target gene interactions collected from curated and text-mined resources

Activated targets (7):
- CDKN1A (cyclin dependent kinase inhibitor 1A): TRRUST; PMID 14729964
- MECOM (MDS1 and EVI1 complex locus): TRRUST; PMID 14555651
- CDKN2A (cyclin dependent kinase inhibitor 2A): TRRUST; PMID 14604992
- ABCG2 (ATP binding cassette subfamily G member 2 (JR blood group)): SIGNOR, TRRUST; PMID 18234970
- CAD (carbamoyl-phosphate synthetase 2, aspartate transcarbamylase, and dihydroorotase): TRRUST (sign from the factor's usual mode); PMID 14559996
- ABCA1 (ATP binding cassette subfamily A member 1): GOA; PMID 15774904
- CDH1 (cadherin 1): TRRUST; PMID 20418909

Repressed targets (3):
- CD44 (CD44 molecule (IN blood group)): TRRUST; PMID 14604992
- CCND1 (cyclin D1): TRRUST; PMID 18239461
- FOS (Fos proto-oncogene, AP-1 transcription factor subunit): NTNU curated, TRRUST; PMID 10082538
